melamine
Sus scrofa, Comparative Toxicogenomics Database, MeSH C011907

Melamine results in decreased expression of protein:
- CDH2, GJA1, OCLN, TJP1 (PMID 30055240)

Melamine results in increased phosphorylation of protein:
- MAPK1, MAPK3 (PMID 30055240)

Effects on cell and tissue processes:
- melamine results in decreased establishment of Sertoli cell barrier, in Blood-Testis Barrier (PMID 30055240)
- melamine results in decreased testosterone biosynthetic process, in Serum (PMID 30055240)
